SAS10 (SGD:S000002312)
GO-CAM causal activity model. Organism: Saccharomyces cerevisiae S288C.

Annotated activities:
- SAS10 acts in endonucleolytic cleavage to generate mature 5'-end of SSU-rRNA from (SSU-rRNA, 5.8S rRNA, LSU-rRNA) [PMID 15489292]
- SAS10 acts in endonucleolytic cleavage in 5'-ETS of tricistronic rRNA transcript (SSU-rRNA, 5.8S rRNA, LSU-rRNA) [PMID 15489292]
- SAS10 has no recorded molecular function [GO_REF:0000015]
- SAS10 acts in maturation of SSU-rRNA from tricistronic rRNA transcript (SSU-rRNA, 5.8S rRNA, LSU-rRNA) [PMID 12837249]
- SAS10 acts in endonucleolytic cleavage in ITS1 to separate SSU-rRNA from 5.8S rRNA and LSU-rRNA from tricistronic rRNA transcript (SSU-rRNA, 5.8S rRNA, LSU-rRNA) [PMID 15489292]
Other statements:
- SAS10 (located in nucleolus) [PMID 12068309]
- SAS10 (located in nucleus) [PMID 9611201]
- SAS10 (part of small-subunit processome) [PMID 12068309]
- maturation of SSU-rRNA from tricistronic rRNA transcript (SSU-rRNA, 5.8S rRNA, LSU-rRNA)